2-(9Z-octadecenoyl)-sn-glycero-3-phosphoethanolamine + octadecanoyl-CoA = 1-octadecanoyl-2-(9Z-octadecenoyl)-sn-glycero-3-phosphoethanolamine + CoA
Rhea reaction RHEA:70579

Left side:
- 2-(9Z-octadecenoyl)-sn-glycero-3-phosphoethanolamine [2-oleoyl-sn-glycero-3-phosphoethanolamine zwitterion]: CHEBI:76088; formula C23H46NO7P, charge 0; SMILES CCCCCCCC/C=C\CCCCCCCC(=O)O[C@H](CO)COP(=O)([O-])OCC[NH3+]
- octadecanoyl-CoA [stearoyl-CoA(4−)]: CHEBI:57394; formula C39H66N7O17P3S, charge -4; SMILES CCCCCCCCCCCCCCCCCC(=O)SCCNC(=O)CCNC(=O)[C@H](O)C(C)(C)COP(=O)([O-])OP(=O)([O-])OC[C@H]1O[C@@H](n2cnc3c(N)ncnc32)[C@H](O)[C@@H]1OP(=O)([O-])[O-]
Right side:
- 1-octadecanoyl-2-(9Z-octadecenoyl)-sn-glycero-3-phosphoethanolamine [1-stearoyl-2-oleoyl-sn-glycero-3-phosphoethanolamine zwitterion]: CHEBI:75038; formula C41H80NO8P, charge 0; SMILES CCCCCCCC/C=C\CCCCCCCC(=O)O[C@H](COC(=O)CCCCCCCCCCCCCCCCC)COP(=O)([O-])OCC[NH3+]
- CoA [coenzyme A(4−)]: CHEBI:57287; formula C21H32N7O16P3S, charge -4; SMILES CC(C)(COP(=O)([O-])OP(=O)([O-])OC[C@H]1O[C@@H](n2cnc3c(N)ncnc32)[C@H](O)[C@@H]1OP(=O)([O-])[O-])[C@@H](O)C(=O)NCCC(=O)NCCS
Reaction SMILES (left to right): CCCCCCCC/C=C\CCCCCCCC(=O)O[C@H](CO)COP(=O)([O-])OCC[NH3+].CCCCCCCCCCCCCCCCCC(=O)SCCNC(=O)CCNC(=O)[C@H](O)C(C)(C)COP(=O)([O-])OP(=O)([O-])OC[C@H]1O[C@@H](N2C=NC3=C2N=CN=C3N)[C@H](O)[C@@H]1OP(=O)([O-])[O-]>>CCCCCCCC/C=C\CCCCCCCC(=O)O[C@H](COC(=O)CCCCCCCCCCCCCCCCC)COP(=O)([O-])OCC[NH3+].CC(C)(COP(=O)([O-])OP(=O)([O-])OC[C@H]1O[C@@H](N2C=NC3=C2N=CN=C3N)[C@H](O)[C@@H]1OP(=O)([O-])[O-])[C@@H](O)C(=O)NCCC(=O)NCCS
Status: approved, chemically balanced.
Specific form of: a 2-acyl-sn-glycero-3-phosphoethanolamine + octadecanoyl-CoA = 1-octadecanoyl-2-acyl-sn-glycero-3-phosphoethanolamine + CoA (RHEA:70583)

Enzymes curated in Swiss-Prot (2 proteins, 2 organisms):
- Homo sapiens (Human): LPGAT1, Acyl-CoA:lysophosphatidylglycerol acyltransferase 1 (Q92604; physiological direction left-to-right; experimental; PMID:36049524)
- Mus musculus (Mouse): Lpgat1, Acyl-CoA:lysophosphatidylglycerol acyltransferase 1 (Q91YX5; physiological direction left-to-right; experimental; PMID:35131264)

Literature: PMID:36049524, PMID:35131264
